Reaction: Methyl 4-chloro-3-hydroxybutanoate (MNXM168332) + NADP(+) (MNXM5) = Methyl 4-chloro-3-oxobutanoate (MNXM168333) + H(+) (MNXM1) + NADPH (MNXM738702)
Mass and charge balanced.

The same reaction in each source database:
- SABIO-RK: H+ + NADPH + Methyl 4-chloro-3-oxobutanoate = NADP+ + Methyl 4-chloro-3-hydroxybutanoate

Names: carbonyl reductase (NADPH)
EC numbers: 1.1.1.184 (carbonyl reductase (NADPH))
Source identifiers: SABIO-RK 8056
MetaNetX MNXR133660
